Yuan-Zhi decoction in the treatment of Alzheimer’s disease: An integrated approach based on chemical profiling, network pharmacology, molecular docking and experimental evaluation
Yuan-Zhi decoction in the treatment of Alzheimer’s disease: An integrated approach based on chemical profiling, network pharmacology, molecular docking and experimental evaluation. Qiong Wu, et al. Front Pharmacol. 2022;13:893244. PMC9451491, F4

Herb component—putative molecular target - major pathway network map. Pink nodes represent active ingredients of YZD, blue nodes represent potential targets, and the green nodes indicate the involved KEGG pathways.

Automatic matches of the figure's words to Homo sapiens gene names (unchecked): MAPT, RET, CXCR2, LTB4R, PTAFR, MME, GRIN2B, VCP, PRKCG, SNCA, VEGFA, KCNA2, IL18, IL4, GLRB, APP, MPO, ACE, GSK3B
